Automatic matches of the figure's words to Homo sapiens gene names (unchecked): RAB8A, ULK1, ATG13, ATG101, TFEB, WDR41, SMCR8, CGAS
Automatic matches of the figure's words to Mus musculus gene names (unchecked): Rab39a, Rab8a, Rab7, Ulk1, Atg13, Atg101, Tfeb, Wdr41, Smcr8, Cgas

Caption: C9ORF72 functions in neurons and myeloid cells. In both cell types, C9ORF72 regulates autophagy and vesicular trafficking at different levels: the initiation of autophagy (A), the recruitment of substrates for autophagy degradation (B), and autophagosome maturation and closure (C). These and other functions depend on the interaction of C9ORF72 with its partners SMCR8 and WDR1 inside a GTPase-interacting complex (D), which is also responsible for interfering with mTORC1 signaling (G). In neurons, C9ORF72 regulates actin dynamics (F) and endosomal recycling of GluR1 at the synapse (E). In myeloid cells, C9ORF72 modulates the STING pathway (H) and lysosomal exocytosis (I).
Paper: C9ORF72: What It Is, What It Does, and Why It Matters. Julie Smeyers, et al. Front Cell Neurosci. 2021;15:661447. PMC8131521, F2
Pathway figure: C9ORF72: What It Is, What It Does, and Why It Matters
